Pathway figure: Mechanical offloading of incisional wounds is associated with transcriptional downregulation of inflammatory pathways in a large animal model
Paper: Mechanical offloading of incisional wounds is associated with transcriptional downregulation of inflammatory pathways in a large animal model. Michael Januszyk, et al. Organogenesis. 2014 Apr 1;10(2):186-193. PMC4154952, F5
Text mining of the figure suggests these Homo sapiens genes: CLEC4C, TMEM176B, CLEC4A, FRK, ARPP21, PECAM1, TP73, EGLN1, DUSP11, EEF1A1, PPAN, ZNF76, MRPL11

Caption: Figure 5. Network analysis of stress-shielded wounds. Top scoring Ingenuity Pathway Analysis (IPA)-constructed transcriptome network based on genes that were significantly downregulated in stress-shielded wounds compared with natural stress wounds, corresponding to the IPA gene expression network whose top functions consist of “Connective Tissue Disorders” and “Inflammatory Disease.” Direct relationships are indicated by solid lines (blue), and dashed lines (gray) represent indirect relationships.
